Organism: Homo sapiens
Source: miRTarBase
Content: experimentally tested microRNA to target interactions; genes are those of the organism named

Weak evidence from HITS-CLIP, PMID 19536157 (4):
C10orf105, MTHFD1L, PPP1R3E, RANBP6

Weak evidence from HITS-CLIP, PMID 23313552 (3):
ATP11A HOOK3 RABGEF1

Weak evidence from HITS-CLIP, PMID 23824327 (5):
- TAS2R30 (taste 2 receptor member 30)
- TAOK1 (TAO kinase 1)
- SLC35G1 (solute carrier family 35 member G1)
- TNFAIP3 (TNF alpha induced protein 3)
- ADH5 (alcohol dehydrogenase 5 (class III), chi polypeptide)

Weak evidence from HITS-CLIP, PMID 27418678 (2):
- NFATC3 (nuclear factor of activated T cells 3)
- ATP5PB (ATP synthase peripheral stalk-membrane subunit b)

Weak evidence from PAR-CLIP, PMID 20371350 (9):
- AURKA (aurora kinase A)
- BBS10 (Bardet-Biedl syndrome 10)
- GRPEL2 (GrpE like 2, mitochondrial)
- GTPBP3 (GTP binding protein 3, mitochondrial)
- RPL41 (ribosomal protein L41)
- TAF7 (TATA-box binding protein associated factor 7)
- TEF (TEF transcription factor, PAR bZIP family member)
- TOB2 (transducer of ERBB2, 2)
- USP45 (ubiquitin specific peptidase 45)

Weak evidence from PAR-CLIP, PMID 21572407 (7):
- PPP1R12A (protein phosphatase 1 regulatory subunit 12A)
- CCNG1 (cyclin G1)
- CDC23 (cell division cycle 23)
- CBX4 (chromobox 4)
- BEND4 (BEN domain containing 4)
- PMAIP1 (phorbol-12-myristate-13-acetate-induced protein 1)
- H3-5 (H3.5 histone)

Weak evidence from PAR-CLIP, PMID 22012620 (5):
EIF4H NHSL2 BZW1 HEPHL1 PCSK1

Weak evidence from PAR-CLIP, PMID 22100165 (3):
- HPS4 (HPS4 biogenesis of lysosomal organelles complex 3 subunit 2)
- NDUFV3 (NADH:ubiquinone oxidoreductase subunit V3)
- TRPV2 (transient receptor potential cation channel subfamily V member 2)

Weak evidence from PAR-CLIP, PMID 23446348 (6):
- AMD1 (adenosylmethionine decarboxylase 1)
- CDC5L (cell division cycle 5 like)
- CYGB (cytoglobin)
- H3-3B (H3.3 histone B)
- PPP2CA (protein phosphatase 2 catalytic subunit alpha)
- RPRD2 (regulation of nuclear pre-mRNA domain containing 2)

Weak evidence from PAR-CLIP, PMID 23592263 (2):
NDUFC2-KCTD14, ZBTB5

Weak evidence from PAR-CLIP, PMID 24398324 (1):
- DNAJB9 (DnaJ heat shock protein family (Hsp40) member B9)

Weak evidence from PAR-CLIP, PMID 26701625 (3):
- ACACA (acetyl-CoA carboxylase alpha)
- GATAD2A (GATA zinc finger domain containing 2A)
- NCAN (neurocan)

Weak evidence from PAR-CLIP, PMID 27292025 (5):
OCLN, RPL13A, SELENON, CALM1, TNFRSF10B

microRNA: hsa-miR-4777-5p
